Left side:
- a lactoside III(4)-a-Fuc-Lc4Cer [β-D-galactosyl-(1→3)-[α-L-fucosyl-(1→4)]-N-acetyl-β-D-glucosaminyl-(1→3)-β-D-galactosyl-(1→4)-β-D-glucosyl-(1↔1')-ceramide]: CHEBI:90811; formula C36H60N2O27R2, charge 0; SMILES *C(=O)N[C@@H](CO[C@@H]1O[C@H](CO)[C@@H](O[C@@H]2O[C@H](CO)[C@H](O)[C@H](O[C@@H]3O[C@H](CO)[C@@H](O[C@@H]4O[C@@H](C)[C@@H](O)[C@@H](O)[C@@H]4O)[C@H](O[C@@H]4O[C@H](CO)[C@H](O)[C@H](O)[C@H]4O)[C@H]3NC(C)=O)[C@H]2O)[C@H](O)[C@H]1O)[C@@H](*)O
- GDP-beta-L-fucose [GDP-β-L-fucose(2−)]: CHEBI:57273; formula C16H23N5O15P2, charge -2; SMILES C[C@@H]1O[C@H](OP(=O)([O-])OP(=O)([O-])OC[C@H]2O[C@@H](n3cnc4c(=O)[nH]c(N)nc43)[C@H](O)[C@@H]2O)[C@@H](O)[C@H](O)[C@@H]1O
Right side:
- a lactoside IV(2),III(4)-a-[Fuc]2-Lc4Cer [α-L-fucosyl-(1→2)-β-D-galactosyl-(1→3)-[α-L-fucosyl-(1→4)]-N-acetyl-β-D-glucosaminyl-(1→3)-β-D-galactosyl-(1→4)-β-D-glucosyl-(1↔1')-ceramide]: CHEBI:142612; formula C42H70N2O31R2, charge 0; SMILES [1*][C@@H](O)[C@H](CO[C@@H]1O[C@H](CO)[C@@H](O[C@@H]2O[C@H](CO)[C@H](O)[C@H](O[C@@H]3O[C@H](CO)[C@@H](O[C@@H]4O[C@@H](C)[C@@H](O)[C@@H](O)[C@@H]4O)[C@H](O[C@@H]4O[C@H](CO)[C@H](O)[C@H](O)[C@H]4O[C@@H]4O[C@@H](C)[C@@H](O)[C@@H](O)[C@@H]4O)[C@H]3NC(C)=O)[C@H]2O)[C@H](O)[C@H]1O)NC([2*])=O
- GDP [GDP(3−)]: CHEBI:58189; formula C10H12N5O11P2, charge -3; SMILES Nc1nc2c(ncn2[C@@H]2O[C@H](COP(=O)([O-])OP(=O)([O-])[O-])[C@@H](O)[C@H]2O)c(=O)[nH]1
- H(+) [hydron]: CHEBI:15378; formula H, charge 1; SMILES [H+]
Reaction SMILES (left to right): *C(=O)N[C@@H](CO[C@@H]1O[C@H](CO)[C@@H](O[C@@H]2O[C@H](CO)[C@H](O)[C@H](O[C@@H]3O[C@H](CO)[C@@H](O[C@@H]4O[C@@H](C)[C@@H](O)[C@@H](O)[C@@H]4O)[C@H](O[C@@H]4O[C@H](CO)[C@H](O)[C@H](O)[C@H]4O)[C@H]3NC(C)=O)[C@H]2O)[C@H](O)[C@H]1O)[C@@H](*)O.C[C@@H]1O[C@H](OP(=O)([O-])OP(=O)([O-])OC[C@H]2O[C@@H](N3/C=N\C4=C3N=C(N)NC4=O)[C@H](O)[C@@H]2O)[C@@H](O)[C@H](O)[C@@H]1O>>[1*][C@@H](O)[C@H](CO[C@@H]1O[C@H](CO)[C@@H](O[C@@H]2O[C@H](CO)[C@H](O)[C@H](O[C@@H]3O[C@H](CO)[C@@H](O[C@@H]4O[C@@H](C)[C@@H](O)[C@@H](O)[C@@H]4O)[C@H](O[C@@H]4O[C@H](CO)[C@H](O)[C@H](O)[C@H]4O[C@@H]4O[C@@H](C)[C@@H](O)[C@@H](O)[C@@H]4O)[C@H]3NC(C)=O)[C@H]2O)[C@H](O)[C@H]1O)NC([2*])=O.NC1=NC2=C(N=CN2[C@@H]2O[C@H](COP(=O)([O-])OP(=O)([O-])[O-])[C@@H](O)[C@H]2O)C(=O)N1.[H+]
Status: approved, chemically balanced.

Enzymes curated in Swiss-Prot (10 proteins, 10 organisms):
- Mus musculus (Mouse): Fut2, Galactoside alpha-(1,2)-fucosyltransferase 2 (Q9JL27; physiological direction left-to-right; experimental; PMID:11368156)
- Bos taurus (Bovine): FUT2, Galactoside alpha-(1,2)-fucosyltransferase 2 (Q28113; physiological direction left-to-right; by similarity)
- Gorilla gorilla gorilla (Western lowland gorilla): FUT2, Galactoside alpha-(1,2)-fucosyltransferase 2 (O77486; physiological direction left-to-right; by similarity)
- Homo sapiens (Human): FUT2, Galactoside alpha-(1,2)-fucosyltransferase 2 (Q10981; physiological direction left-to-right; by similarity)
- Hylobates lar (Lar gibbon) (White-handed gibbon): FUT2, Galactoside alpha-(1,2)-fucosyltransferase 2 (Q9TTC7; physiological direction left-to-right; by similarity)
- Oryctolagus cuniculus (Rabbit): FUT2, Galactoside alpha-(1,2)-fucosyltransferase 2 (Q10983; physiological direction left-to-right; by similarity)
- Pan troglodytes (Chimpanzee): FUT2, Galactoside alpha-(1,2)-fucosyltransferase 2 (O77485; physiological direction left-to-right; by similarity)
- Pongo pygmaeus (Bornean orangutan): FUT2, Galactoside alpha-(1,2)-fucosyltransferase 2 (O77487; physiological direction left-to-right; by similarity)
- Rattus norvegicus (Rat): Fut2, Galactoside alpha-(1,2)-fucosyltransferase 2 (Q10984; physiological direction left-to-right; by similarity)
- Sus scrofa (Pig): FUT2, Galactoside alpha-(1,2)-fucosyltransferase 2 (Q10982; physiological direction left-to-right; by similarity)

Literature: PMID:11368156

These participants make up RHEA:62616: a lactoside III(4)-a-Fuc-Lc4Cer + GDP-beta-L-fucose = a lactoside IV(2),III(4)-a-[Fuc]2-Lc4Cer + GDP + H(+)
General form of 1 reaction(s):
- a III(4)-a-Fuc-Lc4Cer(d18:1(4E)) + GDP-beta-L-fucose = a lactoside IV(2),III(4)-a-[Fuc]2-Lc4Cer(d18:1(4E)) + GDP + H(+) (RHEA:78319)
